Target: ZBP1
Organism: Homo sapiens
Identifier: Q9H171
Protein name: Z-DNA-binding protein 1

Regulation collected from pathway and interaction resources:
- FOXP3 (Forkhead box protein P3) regulates transcription of ZBP1 [HTRIdb; PMID 20554955]
- TCF7L2 (Transcription factor 7-like 2) induces transcription of ZBP1 [NTNU.Curated; PMID 18490442]
- Binding partners, no direction known: IRF7 [KEGG, Wang]; RIPK1 [HINT, InnateDB, KEGG, Wang; PMID 18941233, 19590578, 22817896]

Intercellular roles and location: intracellular, transmembrane, transmembrane predicted